MNXR187588: reaction in the MetaNetX namespace

Reaction: 2 H(+) + Phoenicoxanthin + 2 Reduced-ferredoxins + O2 = all-trans-(3S,3'S)-astaxanthin + 2 Oxidized-ferredoxins + H2O
Mass and charge balanced.
Compounds:
- H(+) (MNXM1; mnx:PROTON), H, charge 1, SMILES [H+]
- Phoenicoxanthin (MNXM3530; chebi:80216), C40H52O3, charge 0, SMILES CC1=C(/C=C/C(C)=C/C=C/C(C)=C/C=C/C=C(C)/C=C/C=C(C)/C=C/C2=C(C)C(=O)[C@@H](O)CC2(C)C)C(C)(C)CCC1=O
- Reduced-ferredoxins (MNXM681091; seedM:cpd28082), Fe2S2*8, charge 5, SMILES [*][*][Fe+2]1([*][*])S[Fe+3]([*][*])([*][*])S1
- O2 (MNXM735438; chebi:15379), O2, charge 0, SMILES O=O
- all-trans-(3S,3'S)-astaxanthin (MNXM4475; chebi:40968), C40H52O4, charge 0, SMILES CC1=C(/C=C/C(C)=C/C=C/C(C)=C/C=C/C=C(C)/C=C/C=C(C)/C=C/C2=C(C)C(=O)[C@@H](O)CC2(C)C)C(C)(C)C[C@H](O)C1=O
- Oxidized-ferredoxins (MNXM588581; seedM:cpd27757), Fe2S2*8, charge 6, SMILES [*][*][Fe+3]1([*][*])S[Fe+3]([*][*])([*][*])S1
- H2O (WATER; mnx:WATER), H2O, charge 0, SMILES [H]O[H]

The same reaction in each source database:
- ModelSEED rxn47698: O2 + 2 H+ + Adonirubin + 2 Reduced-ferredoxins = H2O + 3,3'-dihydroxy-4,4'-diketo-beta,beta-carotene + 2 Oxidized-ferredoxins
